Kyoto Encyclopedia of Genes and Genomes (KEGG) pathway of the PI3K-AKT (A, B) and mitogen-activated protein kinase (MAPK) (C, D) signaling pathway was mapped by fold changes
Epigenome-wide Association Study for Tic Disorders in Children: A Preliminary Study in Korean Population. Young Kyung Ko, et al. Clin Psychopharmacol Neurosci. 2024 May 31;22(2). PMC11024688, F4

Kyoto Encyclopedia of Genes and Genomes (KEGG) pathway of the PI3K-AKT (A, B) and mitogen-activated protein kinase (MAPK) (C, D) signaling pathway was mapped by fold changes. The red and green colors indicate hypermethylation in tic disorder patients and healthy controls, respectively. Left and right each signaling pathway was mapped in male (A, C) and female (B, D) analysis, respectively

Possible Homo sapiens genes, matched automatically to the figure's text: RHEB, IRS1, BCR, SYK, PTEN, RBL2, BAD, RXRA, MEI1, EGF, FLNA, JUND, ELK1, TRADD, TRAF2, DAXX, MAX, MEF2C, TNF
